Integrated schematic of mitochondrial dysfunction as a central mechanism impairing diabetic wound healing and targeted therapeutic strategies
Mitochondria-mediated inflammation and diabetic wound healing: mechanisms and therapeutic strategies. Yao Chen, et al. Front Pharmacol. 2026 Apr 01;17(NA). PMC13080253, F3

Integrated schematic of mitochondrial dysfunction as a central mechanism impairing diabetic wound healing and targeted therapeutic strategies. The figure delineates a cohesive pathological cascade from the diabetic microenvironment to failed tissue repair. The process originates from the diabetic microenvironment, characterized by hyperglycemia and accumulation of advanced glycation end products (AGEs). These factors converge to induce core damage: mitochondrial dysfunction, encompassing impaired mitochondrial dynamics, mitophagy, and electron transport chain function. This dysfunction results in metabolite accumulation (e.g., succinate) and excessive mitochondrial reactive oxygen species (mtROS) production. These primary disturbances activate two key downstream pathways: 1) NLRP3 inflammasome activation, and 2) dysregulated macrophage polarization, characterized by a sustained pro-inflammatory M1 phenotype. Together, these pathways drive a state of persistent chronic inflammation, which disrupts the balance between pro-inflammatory cytokines (e.g., IL-1β, TNF-α) and pro-repair growth factors (e.g., VEGF, TGF-β). The consequent cellular dysfunction, senescence/apoptosis, and impaired angiogenesis collectively lead to the final result: failure of tissue repair and wound healing. Abbreviations: AGEs, Advanced glycation end products; mtROS, mitochondrial reactive oxygen species; NLRP3, NLR family pyrin domain containing 3; IL-1β, Interleukin-1β; TNF-α, Tumor necrosis factor-alpha; VEGF, Vascular endothelial growth factor; TGF-β, Transforming growth factor-beta; GLP-1 RAs, Glucagon-like peptide-1 receptor agonists

Candidate Homo sapiens genes, from OCR of the figure and alias matching: NLRP3, MSC, IL1B
